PGGHG (Homo sapiens): relations recorded in Recon X
These relations were computed from reaction records, so a cited paper may support only one of the underlying steps.

PGGHG catalyses a step that precedes the step catalysed by ACO1 [PMID 7061426, 7150652, 8717435, 16906315]; ACO2 [PMID 7061426, 7150652, 8717435, 16906315]; ACSL1 [PMID 7061426, 7150652, 8717435, 16906315]; ACSL3 [PMID 7061426, 7150652, 8717435, 16906315]; ACSL4 [PMID 7061426, 7150652, 8717435, 16906315]; ACSL5 [PMID 7061426, 7150652, 8717435, 16906315]; AKR1A1 [PMID 9823300, 12071861]; AKR1B1 [PMID 9823300, 12071861]; AKR7A2 [PMID 9823300, 12071861]; HK1; HK2; HK3; HKDC1; SLC27A2 [PMID 7061426, 7150652, 8717435, 16906315]; SLC2A1 [PMID 1701966, 2182619, 2656669, 3103217, 3170580, 3399500 and 24 more]; SLC2A10 [PMID 1701966, 2182619, 2656669, 3103217, 3170580, 3399500 and 23 more]; SLC2A11 [PMID 1701966, 2182619, 2656669, 3103217, 3170580, 3399500 and 23 more]; SLC2A12 [PMID 1701966, 2182619, 2656669, 3103217, 3170580, 3399500 and 23 more]; SLC2A14 [PMID 1701966, 2182619, 2656669, 3103217, 3170580, 3399500 and 23 more]; SLC2A2 [PMID 1701966, 2182619, 2656669, 3103217, 3170580, 3399500 and 23 more]; SLC2A3 [PMID 1701966, 2182619, 2656669, 3103217, 3170580, 3399500 and 23 more]; SLC2A4 [PMID 1701966, 2182619, 2656669, 3103217, 3170580, 3399500 and 23 more]; SLC2A6 [PMID 1701966, 2182619, 2656669, 3103217, 3170580, 3399500 and 23 more]; SLC2A7 [PMID 1701966, 2182619, 2656669, 3103217, 3170580, 3399500 and 23 more]; SLC2A8 [PMID 1701966, 2182619, 2656669, 3103217, 3170580, 3399500 and 23 more].
PGGHG catalyses a step that precedes the step catalysed by SLC2A9 [PMID 1701966, 2182619, 2656669, 3103217, 3170580, 3399500 and 23 more]; SLC5A1 [PMID 2490366, 8063771, 11024018, 11034615, 12748858]; SLC5A10 [PMID 1372904, 1415574, 7537337, 7789985, 8282810, 11133510 and 3 more]; SLC5A12 [PMID 1372904, 1415574, 7537337, 7789985, 8282810, 11133510 and 3 more]; SLC5A2 [PMID 1372904, 1415574, 7537337, 7789985, 8282810, 11133510 and 3 more]; SLC5A3 [PMID 1372904, 1415574, 7537337, 7789985, 8282810, 11133510 and 3 more]; SLC5A9 [PMID 1372904, 1415574, 7537337, 7789985, 8282810, 11133510 and 3 more].
PGGHG controls consumption of alpha,alpha-trehalose.
PGGHG controls production of D-glucopyranose.